MNXR187419: sortase A

Reaction: Protein-With-N-Terminal-Gly + a protein with LPXT carboxyl end attached to a pentaglycine cross-bridge of peptidoglycan = a pentaglycine cross-bridge of peptidoglycan + a protein with LPXTG motif + H2O
Not balanced or not checked.
Compounds:
- Protein-With-N-Terminal-Gly (MNXM1091385; seedM:cpd36316), C2H5NO*, charge 1, SMILES [*]C(=O)C[NH3+]
- a protein with LPXT carboxyl end attached to a pentaglycine cross-bridge of peptidoglycan (MNXM16870; metacycM:CPD-12107)
- a pentaglycine cross-bridge of peptidoglycan (MNXM11169; metacycM:CPD-12106)
- a protein with LPXTG motif (MNXM21344; metacycM:Protein-with-LPXTG-motif)
- H2O (WATER; mnx:WATER), H2O, charge 0, SMILES [H]O[H]
EC numbers: 3.4.22.70 (sortase A)

The same reaction in each source database:
- ModelSEED rxn47396: H2O + CPD-12106 + Protein-with-LPXTG-motif = CPD-12107 + Protein-With-N-Terminal-Gly
